Causal activity model. Organism: Mus musculus.

1. glucokinase activity, enabled by Hk1 [direct assay: PMID 18509164]
   occurs in: cytosol [PMID 12420306]
   part of: glycolytic process [PMID 4275392]
   provides input for step 2 (Gpi1 glucose-6-phosphate isomerase activity) [direct assay, mutant phenotype: PMID 18509164, PMID 27103217]

2. glucose-6-phosphate isomerase activity, enabled by Gpi1 [mutant phenotype: PMID 27103217]
   occurs in: cytosol [PMID 26080680]
   part of: glycolytic process [PMID 27103217]
   provides input for step 3 (Pfkm 6-phosphofructokinase activity) [mutant phenotype: PMID 19696889, PMID 27103217]

3. 6-phosphofructokinase activity, enabled by Pfkm [mutant phenotype: PMID 19696889]
   occurs in: cytosol [PMID 21347706, PMID 2521854]
   part of: glycolytic process [PMID 27760309, PMID 28049690, PMID 4275392]
   provides input for step 4 (Aldoa fructose-bisphosphate aldolase activity) [direct assay, mutant phenotype: PMID 11785984, PMID 19696889]

4. fructose-bisphosphate aldolase activity, enabled by Aldoa [direct assay: PMID 11785984]
   occurs in: cytosol [PMID 26080680]
   part of: glycolytic process [PMID 28049690]
   provides input for step 5 (Tpi1 triose-phosphate isomerase activity) [direct assay: PMID 11785984, PMID 176725]; step 6 (Gapdh glyceraldehyde-3-phosphate dehydrogenase (NAD+) (phosphorylating) activity) [direct assay: PMID 11785984, PMID 176725]

5. triose-phosphate isomerase activity, enabled by Tpi1 [direct assay: PMID 176725, PMID 3443296]
   occurs in: cytosol [PMID 12581871]
   part of: glycolytic process [PMID 30174313]
   provides input for step 6 (Gapdh glyceraldehyde-3-phosphate dehydrogenase (NAD+) (phosphorylating) activity)

6. glyceraldehyde-3-phosphate dehydrogenase (NAD+) (phosphorylating) activity, enabled by Gapdh [direct assay: PMID 176725]
   occurs in: cytosol [PMID 21347706, PMID 24137001]
   part of: glycolytic process [PMID 10777777, PMID 12581789, PMID 28918937]
   provides input for step 7 (Pgk1 phosphoglycerate kinase activity) [direct assay: PMID 176725, PMID 4817529]

7. phosphoglycerate kinase activity, enabled by Pgk1 [direct assay: PMID 4817529]
   occurs in: cytosol [PMID 33274589]
   part of: glycolytic process [PMID 30174313]
   provides input for step 8 (Pgam2 phosphoglycerate mutase activity) [direct assay: PMID 176725, PMID 23951293]

8. phosphoglycerate mutase activity, enabled by Pgam2 [direct assay: PMID 23951293, PMID 24786789]
   occurs in: cytosol [PMID 32035422]
   part of: glycolytic process [PMID 23951293]
   provides input for step 9 (Eno3 phosphopyruvate hydratase activity) [direct assay: PMID 23951293, PMID 891258]

9. phosphopyruvate hydratase activity, enabled by Eno3 [direct assay: PMID 9169614]
   occurs in: cytosol [PMID 21347706]
   part of: glycolytic process [PMID 27760309]
   provides input for step 10 (Pkm pyruvate kinase activity) [direct assay: PMID 7295297, PMID 891258]

10. pyruvate kinase activity, enabled by Pkm [direct assay: PMID 7295297]
   occurs in: cytosol [PMID 25565206]
   part of: glycolytic process [PMID 28630053]

Gene products: Aldoa, Eno3, Gapdh, Gpi1, Hk1, Pfkm, Pgam2, Pgk1, Pkm, Tpi1

Model: Canonical glycolysis 1 (Mouse)
Sourced from: gomodel:R-HSA-70171